MNXR149308: gluthathione:methylarsonate oxidoreductase

Reaction: glutathione disulfide + methylarsonous acid + H2O = H(+) + methylarsonate + 2 glutathione
Mass and charge balanced.
EC numbers: 1.20.4.2 (methylarsonate reductase)

The same reaction in each source database:
- KEGG R05748 (gluthathione:methylarsonate oxidoreductase): Methylarsonate + 2 Glutathione <=> Methanearsonous acid + Glutathione disulfide + H2O
- MetaCyc 1.20.4.2-RXN: 2 glutathione + methylarsonate + H+ => glutathione disulfide + methylarsonous acid + H2O
- Rhea 15969: methylarsonate + 2 glutathione + H(+) = methylarsonous acid + glutathione disulfide + H2O
- ModelSEED rxn04005 (gluthathione:methylarsonate oxidoreductase; R05748): 2 GSH + H+ + Methylarsonate = H2O + Oxidized glutathione + Methylarsonite
